glycochenodeoxycholate sulfotransferase
EC 2.8.2.34
Class: Transferases > Transferring sulfur-containing groups > Sulfotransferases
Systematic name: 3'-phosphoadenylyl-sulfate:glycochenodeoxycholate 7-sulfonotransferase
Also called: bile acid:3'-phosphoadenosine-5'-phosphosulfate sulfotransferase; bile acid:PAPS:sulfotransferase; BAST; 3'-phosphoadenylyl-sulfate:glycochenodeoxycholate 7-sulfotransferase

## Reaction
3'-phosphoadenylyl sulfate + glycochenodeoxycholate = adenosine 3',5'-bisphosphate + glycochenodeoxycholate 7-sulfate

## Reactions in KEGG
3'-Phosphoadenylyl sulfate + Glycochenodeoxycholate <=> Adenosine 3',5'-bisphosphate + Glycochenodeoxycholate 7-sulfate (R07289)

## Substrates
3'-phosphoadenylyl sulfate; glycochenodeoxycholate

## Products
adenosine 3',5'-bisphosphate; glycochenodeoxycholate 7-sulfate

## Comment
The enzyme specifically sulfates glycochenodeoxycholate at the 7alpha-position (see also EC 2.8.2.14 bile-salt sulfotransferase). The monohydroxy bile acids glycolithocholate, chenodeoxycholate and ursodeoxycholate act as inhibitors.

## History
EC 2.8.2.34 created 2005

## References
Barnes S et al. Enzymatic sulfation of glycochenodeoxycholic acid by tissue fractions from adult hamsters. J Lipid Res 20:952-9 (1979) PMID:533830
Russell DW. The enzymes, regulation, and genetics of bile acid synthesis. Annu Rev Biochem 72:137-74 (2003) PMID:12543708
